Reaction: S-adenosyl-L-homocysteine + H(+) + 3,4,3',4'-Tetrahydrospirilloxanthin = S-adenosyl-L-methionine + 3',4'-Dihydrorhodovibrin
Mass and charge balanced.
Compounds:
- S-adenosyl-L-homocysteine (MNXM1102167; chebi:57856), C14H20N6O5S, charge 0, SMILES NC1=NC=NC2=C1N=CN2[C@@H]1O[C@H](CSCC[C@H]([NH3+])C(=O)[O-])[C@@H](O)[C@H]1O
- H(+) (MNXM1; mnx:PROTON), H, charge 1, SMILES [H+]
- 3,4,3',4'-Tetrahydrospirilloxanthin (MNXM9945; chebi:80154), C42H64O2, charge 0, SMILES COC(C)(C)CCC/C(C)=C/C=C/C(C)=C/C=C/C(C)=C/C=C/C=C(C)/C=C/C=C(C)/C=C/C=C(\C)CCCC(C)(C)OC
- S-adenosyl-L-methionine (MNXM1363767; chebi:59789), C15H23N6O5S, charge 1, SMILES C[S+](CC[C@H]([NH3+])C(=O)[O-])C[C@H]1O[C@@H](N2C=NC3=C2N=CN=C3N)[C@H](O)[C@@H]1O
- 3',4'-Dihydrorhodovibrin (MNXM6766; chebi:80153), C41H62O2, charge 0, SMILES COC(C)(C)CCC/C(C)=C/C=C/C(C)=C/C=C/C(C)=C/C=C/C=C(C)/C=C/C=C(C)/C=C/C=C(\C)CCCC(C)(C)O

The same reaction in each source database:
- KEGG: 3',4'-Dihydrorhodovibrin + S-Adenosyl-L-methionine <=> 3,4,3',4'-Tetrahydrospirilloxanthin + S-Adenosyl-L-homocysteine
- ModelSEED: S-Adenosyl-L-methionine + 3',4'-Dihydrorhodovibrin = S-Adenosyl-homocysteine + H+ + 3,4,3',4'-Tetrahydrospirilloxanthin

Names: S-adenosyl-L-methionine:demethylspheroidene O-methyltransferase; R07529; demethylspheroidene O-methyltransferase
EC numbers: 2.1.1.210 (demethylspheroidene O-methyltransferase)
Source identifiers: KEGG R07529, ModelSEED rxn07360
MetaNetX MNXR111150
